Automatic matches of the figure's words to Homo sapiens gene names (unchecked): TRAF6, TBK1, CGAS, ENPP1, STIM1, IRF3

Caption: cGAS-STING Pathway Mechanism in Innate Immunity to Cytoplasmic dsDNA. Cytoplasmic dsDNA (genomic, viral, mitochondrial, bacterial) activates cGAS, which synthesizes cGAMP from ATP and GTP. Bacterial cyclic dinucleotides (CDNs) act on STING, while ENPP1 hydrolyzes CDNs and cGAMP to negatively regulate STING. cGAMP binds STING on the endoplasmic reticulum (ER), inducing its conformational change and COPII-mediated transport to the ER-Golgi intermediate compartment (ERGIC)/Golgi, where STING undergoes palmitoylation. At ERGIC/Golgi, STING recruits TBK1 to phosphorylate IRF3 (which homodimerizes), and activates the IKK complex to release NF-κB (which homodimerizes). Phosphorylated IRF3 and NF-κB translocate to the nucleus: IRF3 drives transcription of type I interferons (IFNs) and interferon-stimulated genes (ISGs), while NF-κB induces proinflammatory cytokine transcription. To restrict excessive signaling, activated STING undergoes ESCRT-driven microautophagy for lysosomal degradation; degradation of IKK complex components also regulates the pathway
Paper: Low-dose radiotherapy remodels the tumor immune microenvironment via the cGAS–STING pathway: mechanisms, challenges, and combination therapy strategies. Yongze He, et al. Mol Cancer. 2026;25(NA). PMC13188251, F1
Pathway figure: cGAS-STING Pathway Mechanism in Innate Immunity to Cytoplasmic dsDNA
